RHEA:29835: D-galactonate(in) + H(+)(in) = D-galactonate(out) + H(+)(out)

Left side:
- D-galactonate (inside): CHEBI:12931; formula C6H11O7, charge -1; SMILES O=C([O-])[C@H](O)[C@@H](O)[C@@H](O)[C@H](O)CO
- H(+) [hydron] (inside): CHEBI:15378; formula H, charge 1; SMILES [H+]
Right side:
- D-galactonate (outside): CHEBI:12931; formula C6H11O7, charge -1; SMILES O=C([O-])[C@H](O)[C@@H](O)[C@@H](O)[C@H](O)CO
- H(+) [hydron] (outside): CHEBI:15378; formula H, charge 1; SMILES [H+]
Reaction SMILES (left to right): O=C([O-])[C@H](O)[C@@H](O)[C@@H](O)[C@H](O)CO.[H+]>>O=C([O-])[C@H](O)[C@@H](O)[C@@H](O)[C@H](O)CO.[H+]
Status: approved, transport across a membrane, chemically balanced.
Gene Ontology function: GO:0042881 D-galactonate:proton symporter activity
Cross-references: EcoCyc TRANS-RXN-16; MetaCyc TRANS-RXN-16

Enzymes curated in Swiss-Prot (2 proteins, 2 organisms):
- Escherichia coli (strain K12): dgoT, D-galactonate transporter (P0AA76; physiological direction right-to-left; experimental; PMID:31083648)
- Escherichia coli O6:H1 (strain CFT073 / ATCC 700928 / UPEC): dgoT, D-galactonate transporter (P0AA77; physiological direction right-to-left; by similarity)

Literature: PMID:31083648
